Relations of Homo sapiens ASTE1 in Comparative Toxicogenomics Database, through Pathway Commons
Pathway Commons computed the links between genes from records about chemicals. Many just mean that two genes share a chemical or a treatment in the cited papers.

ASTE1 is affected by CGP 52608 [PMID 28238834]; Resveratrol [PMID 23557933]; aflatoxin B1 [PMID 27153756]; all-trans-retinoic acid [PMID 33167477]; butanal [PMID 26079696]; copper(II) sulfate [PMID 19549813]; cyclosporin A [PMID 25562108]; dicrotophos [PMID 28302478]; methyl methanesulfonate [PMID 23649840]; paracetamol [PMID 26690555]; quercetin [PMID 21632981]; testosterone [PMID 33359661].
ASTE1 is in a complex with RORA.